Organism: Lactobacillus delbrueckii subsp. bulgaricus (strain ATCC 11842 / DSM 20081 / BCRC 10696 / JCM 1002 / NBRC 13953 / NCIMB 11778 / NCTC 12712 / WDCM 00102 / Lb 14)

Member: Glycerol-3-phosphate dehydrogenase [NAD(P)+] 1, gene gpsA1 (Ldb0612), UniProt Q93FD0, EC 1.1.1.94
  dihydroxyacetone phosphate + NADH + H(+) => sn-glycerol 3-phosphate + NAD(+) [RHEA:11092]
  dihydroxyacetone phosphate + NADPH + H(+) => sn-glycerol 3-phosphate + NADP(+) [RHEA:11096]
  Location: Cytoplasm
  Evidence for the pathway: by sequence model
Member: Glycerol-3-phosphate dehydrogenase [NAD(P)+] 2, gene gpsA2 (Ldb1959), UniProt Q1G8H5, EC 1.1.1.94
  dihydroxyacetone phosphate + NADH + H(+) => sn-glycerol 3-phosphate + NAD(+) [RHEA:11092]
  dihydroxyacetone phosphate + NADPH + H(+) => sn-glycerol 3-phosphate + NADP(+) [RHEA:11096]
  Location: Cytoplasm
  Evidence for the pathway: by sequence model

Pathway: glycerophospholipid metabolism (membrane lipid metabolism) in Lactobacillus delbrueckii subsp. bulgaricus (strain ATCC 11842 / DSM 20081 / BCRC 10696 / JCM 1002 / NBRC 13953 / NCIMB 11778 / NCTC 12712 / WDCM 00102 / Lb 14).
